Phosphorus, Dietary
Rattus norvegicus, Comparative Toxicogenomics Database, MeSH D016226

Phosphorus, Dietary affects the expression of mRNA:
- Cyp24a1, Vdr (PMID 15877868)
- Cyp27b1 (PMID 11316734)
- Pth1r (PMID 11146319)

Phosphorus, Dietary results in increased expression of protein:
- Fgf23 (PMID 15531762)
- Pth (PMID 15618618)

Phosphorus, Dietary results in decreased expression of mRNA:
- Pth1r, Slc34a1 (PMID 15618618)

Phosphorus, Dietary affects the expression of protein:
- Cyp27b1 (PMID 11316734)
